SynGO synapse annotation of DOCK1
GO-CAM causal activity model. Organism: Homo sapiens.
Rationale: Figure 1b, 3e: immunofluorescence imaging of hippocampal neurons stained for endogenous Dock180 (DOCK1) and PSD95 (DLG4) showed partial co-localization. Stainings of Dock180 were apposed to presynaptic synapsin-1 (SYN1). Overexpressed FLAG-Dock180 localized to dendrites and spines. Figure 4: ELMO and Dock180 (DOCK1) form a complex in hippocampal neurons and function through activating Rac1. Overexpressed Dock180 increased spinogenesis. Figure 5-7: RhoG is required for spine formation, its activation leads to increased spine head size and functions through the ELMO1/Dock180/Rac pathway.. Experimental description: M&M: "Neuronal Culture and Transfection - Hippocampal neuron cultures were prepared from embryonic day 19 rat embryos as described previously" antibody: rabbit polyclonal anti-Dock180 (1:1000, provided by Dr. Matsuda) goat polyclonal anti-Dock180 antibodies (1:100, N19 and C19, Santa Cruz Biotechnology) rabbit polyclonal anti-ELMO1 (1:1000, provided by Dr. Ravichandran) goat polyclonal anti-ELMO1 (1:2000, Abcam) plasmids: "FLAG-Dock180, Dock180-ISP, RhoG, and ELMO constructs were kindly provided by Kodi Ravichandran and have been described previously (24, 25, 33)." PMID:12134158 which ultimately leads to PMID:8657152 --> Nucleotide BLAST confirms the human gene DOCK1 was targeted. BLAST of the protein sequence in PMID:8657152 Figure 2 yields uniprot accession Q14185 (human DOCK1). The uniprot database currently does not contain a record for Rat DOCK1, so instead of annotating the endogenous protein we annotate the overexpressed species (human).
Gene products: DOCK1

Annotated activities:
1. activity of DOCK1 [PMID 21900250]
   part of: regulation of postsynapse assembly (occurs in glutamatergic synapse (part of hippocampal formation)) [PMID 21900250]